IscR2 regulon
Gluconobacter oxydans 621H, RegPrecise 3

Biological process: Iron-sulfur cluster biogenesis
Effector: Iron-sulfur cluster redox state
Regulator family: Rrf2
Regulator locus tag: GOX0099
Regulog: IscR2 - Rhodospirillales
Regulator type: Transcription factor
Regulation mode: activator (repressor)
Size: 6 genes in 1 operons
Method: comparative genomics reconstruction; positions are relative to the first gene's start codon

Regulated operons:
- iscR2-sufB-sufC-sufD-sufS-sufT. Site: AATCAGGACTTAGCAAGTCTTGAAT at -51 (score 6.3). Genes: iscR2 (GOX0099): Iron-sulfur cluster regulator IscR; sufB (GOX0098): Iron-sulfur cluster assembly protein SufB; sufC (GOX0097): Iron-sulfur cluster assembly ATPase protein SufC; sufD (GOX0096): Iron-sulfur (Fe-S) assembly protein SufD; sufS (GOX0095): cysteine desulfurase SufS; sufT (GOX0094): Iron sulfur cluster assembly protein SufT.
